Kinetic measurements of one enzymatic reaction
Arabidopsis thaliana: beta-ureidopropionase (EC 3.5.1.6), PYD3 (Q8H183). Source: Characterization of plant beta-ureidopropionase and functional overexpression in Escherichia coli (PMID 11161056).
  - forward direction
Homo sapiens: beta-ureidopropionase (EC 3.5.1.6), UPB1 (Q9UBR1). Source: Crystal structure and pH-dependent allosteric regulation of human β-ureidopropionase, an enzyme involved in anticancer drug metabolism (PMID 29976570).
  - forward direction; rate law Michaelis-Menten; recombinant; 37 °C; concentration(N-Carbamoyl-beta-alanine) 2.5e-06 to 0.0005 M, kcat/Km(N-Carbamoyl-beta-alanine) 9800 ± 400 M^-1 s^-1, kcat 0.47 ± 0.01 s^-1, concentration(unknown compound) 0.005 mg/ml, Km(N-Carbamoyl-beta-alanine) 4.8e-05 ± 3e-06 M
  - forward direction; rate law Hill Cooperativity; recombinant; 37 °C; concentration(unknown compound) 0.005 mg/ml, concentration(N-Carbamoyl-beta-alanine) 2.5e-06 to 0.0005 M, Hill coefficient(N-Carbamoyl-beta-alanine) 1.8 ± 0.3, kcat/S_half(N-Carbamoyl-beta-alanine) 1.54e+04 ± 200 M^-1 s^-1, kcat 0.31 ± 0.02 s^-1, S_half(N-Carbamoyl-beta-alanine) 1.9e-05 ± 3e-06 M
  - forward direction; inhibited by 5-Aminolevulinate; rate law Competitive inhibition; recombinant; 37 °C; kcat 0.44 ± 0.02 s^-1, Km(N-Carbamoyl-beta-alanine) 9.9e-05 ± 1.1e-05 M, Ki(5-Aminolevulinate) 4.7e-05 ± 6e-06 M, kcat/Km(N-Carbamoyl-beta-alanine) 4500 ± 300 M^-1 s^-1, concentration(unknown compound) 0.005 mg/ml, concentration(5-Aminolevulinate) 5e-05 M, concentration(N-Carbamoyl-beta-alanine) 2.5e-06 to 0.0005 M
  - forward direction; rate law Competitive product inhibition; recombinant; 37 °C; concentration(beta-Alanine) 5e-05 M, concentration(N-Carbamoyl-beta-alanine) 2.5e-06 to 0.0005 M, kcat/Km(N-Carbamoyl-beta-alanine) 6000 ± 1600 M^-1 s^-1, Km(N-Carbamoyl-beta-alanine) 8.4e-05 ± 3.1e-05 M, kcat 0.5 ± 0.06 s^-1, Ki(beta-Alanine) 1.35e-05 ± 5e-06 M, concentration(unknown compound) 0.005 mg/ml
Rattus norvegicus: beta-ureidopropionase (EC 3.5.1.6).
  - forward direction; pH 7.4, 37 °C; specific enz. activity 3.167e-08 mol s^-1 g^-1, Km(N-Carbamoyl-beta-alanine) 2.35e-05 M, concentration(N-Carbamoyl-beta-alanine) 0.0004 M, concentration(unknown compound) 4 mg/ml
Rattus norvegicus: beta-ureidopropionase (EC 3.5.1.6), Upb1 (Q03248). Source: Enzymatic decarbamylation of carbamyl beta-alanine and carbamyl beta-aminoisobutyric acid (PMID 13538975).
  - forward direction; tissue liver; rate law Michaelis-Menten; pH 7, 38 °C; Km(N-Carbamoyl-beta-alanine) 0.0005 M, concentration(N-Carbamoyl-beta-alanine) 0 to 0.04 M
Rattus norvegicus: beta-ureidopropionase (EC 3.5.1.6), Upb1 (Q03248). Source: Purification and properties of beta-ureidopropionase from the rat liver (PMID 3678231).
  - forward direction; tissue liver; rate law Hill Cooperativity; pH 7, 37 °C; S_half(N-Carbamoyl-beta-alanine) 0.00017 M, concentration(N-Carbamoyl-beta-alanine) 5e-05 to 0.0005 M, Hill coefficient(N-Carbamoyl-beta-alanine) 2, specific enz. activity 2.467e-05 ± 4.167e-06 mol s^-1 g^-1
Zea mays: beta-ureidopropionase (EC 3.5.1.6), B4FSZ8. Source: Characterization of plant beta-ureidopropionase and functional overexpression in Escherichia coli (PMID 11161056).
  - forward direction; tissue shoot; rate law Michaelis-Menten; pH 7, 25 °C; concentration(N-Carbamoyl-beta-alanine) 0 to 0.0002 M, Km(N-Carbamoyl-beta-alanine) 1.1e-05 M
  - forward direction; tissue shoot; inhibited by Phenylpropanoate
  - forward direction; tissue shoot; inhibited by (S)-2-Phenylpropionic acid
  - forward direction; tissue shoot; inhibited by (R)-2-Phenylpropionic acid
  - forward direction; tissue shoot; inhibited by (RS)-2-Benzylpropionic acid
  - forward direction; tissue shoot; inhibited by (RS)-2-(2,6-Dinitrophenoxy)-propionic acid
  - forward direction; tissue shoot; inhibited by Cyclopropane carboxylic acid
  - forward direction; tissue shoot; inhibited by Isobutanoate
  - forward direction; tissue shoot; inhibited by Propanoate
  - forward direction; tissue shoot; inhibited by Butanoate

Reaction: H2O + N-Carbamoyl-beta-alanine <-> CO2 + NH3 + beta-Alanine (SABIO-RK)